Oxidative stress, a trigger of hepatitis C and B virus-induced liver carcinogenesis
Oxidative stress, a trigger of hepatitis C and B virus-induced liver carcinogenesis. Alexander V. Ivanov, et al. Oncotarget. 2017 Jan 17;8(3):3895-3932. PMC5354803, F5

HBV-induced oxidative stress promotes liver carcinogenesis via modulation of signaling cascades, resistance to ROS-triggered apoptosis, promotion of genome instability and metabolic adaptation of infected cells. So far analysis of the mechanisms by which HBV-derived ROS drive carcinogenesis are limited predominantly to in vitro systems based on HBx overexpression, however some observations have been made in biopsy materials. HBx activates proinflammatory NF-κB signaling via ROS generated in mitochondria. HBx induces, again in a ROS-dependent manner, the expression of cyclooxygenase 2 (COX2), which in turn amplifies proinflammatory cytokine signaling. Virally-induced ROS also activate the Nrf2/ARE pathway with subsequent induction of liver regeneration (ALR) protein, the forkhead transcription factor FOXO4 and alterations to the PI3K/AKT pathway. Additional metabolic alterations induced by HBx are due to induction of key transcription factors of lipid homeostasis, such sterol regulatory element binding protein 1 (SREBP-1), liver X receptor, C/EBP1 and peroxisome proliferator-activated receptor γ (PPARγ). HBx also induces oxidation of tumor suppressor phosphatase and tensin homolog protein (PTEN), which further enhances the activation of the PI3K/AKT pathway. In addition, in HCC tissues expression of OGG1, a DNA repair enzyme frequently is frequently (over)expressed and methylation of the promoter of a runt-related transcription factor 3 (RUNX3) gene is augmented. RUNX3 is a protein whose inactivation has been implicated in the development of various solid tumors. Finally, HBV also causes a ROS-dependent translocation of Raf-1 kinase to mitochondria.

Automatic matches of the figure's words to Homo sapiens gene names (unchecked): IL1B, MT-CO2, SNAI1, SOCS3, STAT3, PPARA, NDUFA13, CAT, PTEN, RUNX3, RAF1, OGG1
